Pathway figure: Mitogen activated protein [MAP] kinase signalling pathways
Paper: c-Jun N-Terminal Kinase in Inflammation and Rheumatic Diseases. Monica Guma, et al. Open Rheumatol J. 2012;6:220-231. PMC3460413, F1
Possible Homo sapiens genes, matched automatically to the figure's text: MAP3K4, MAP2K6, MAP2K7, MAP3K2, NFKB1, MAP2K4, ATF2, MAP3K11, MAP3K6, MAP3K5, MAP2K3, MAP3K3, NR2C2, MAPK3, VEGFD, JUND, MAP2K1, VEGFA, MAP3K1, JUNB, FOSL1, FOSB, ELK1, MYC, MAPK1, JUN, MAPKAPK2, MAPK8, VEGFC, MAP2K2, PGF, VEGFB, FOSL2, FOS, MAPK9, MAPK10

Caption: The mitogen activated protein [MAP] kinase signalling pathways. The MAPK pathways include three main families (extracellular regulating kinases, c-Jun N-terminal kinases, and p38) that form an integrating and amplifying cascade of 3 kinase tiers. JNKs are activated via the sequential activation of protein kinases that includes two dual-specificity MAP kinase kinases (MKK4 and MKK7) and multiple MAP kinase kinase kinases (MKKKs) such as ASK1, MEKK1-4, TAK1-3 or MLK1-3. The top level shows the MKKKs, the second tier shows the MKKs, and the third tier consists of the MAP kinases. Each pathway activates a variety of transcription factors that regulate genes involved with cell survival, proliferation, and inflammation. There is considerable overlap of the genes regulated by the individual MAPKs. Gadd45ß is shown as a negative regulatory mechanism that suppresses JNK by blocking MKK7. ASK, apoptosis signal regulating kinase; ATF, activating transcription factor; IL, interleukin; MAPKAP, MAPK activated protein; MEKK, MKK kinase; TAK, TGFβ associated kinase.
